AIP5 (SGD:S000001912)
GO-CAM causal activity model. Organism: Saccharomyces cerevisiae S288C.

Annotated activities:
- AIP5 acts in actin nucleation [PMID 41065574]
- AIP5 acts in pointed-end actin filament capping [PMID 41065574]
- AIP5 has protein domain specific binding [PMID 31362951]
Other statements:
- AIP5 (active in cellular bud tip (existence overlaps budding cell apical bud growth)) [PMID 31362951]
- AIP5 (located in cellular bud) [PMID 14562095]
- AIP5 (located in cytoplasm) [PMID 14562095]